Reaction: R group 4 Coenzyme A (MNXM162708) = Rtotalcoa c (MNXM4801)
Not balanced or not checked.

The same reaction in each source database:
- BiGG: Rtotalcoa c = R group 4 Coenzyme A

Names: R total flux

Source identifiers: BiGG RTOT4_cho
MetaNetX MNXR138807
